Pathway figure: Interplay between Oxidative Stress, Inflammation and Angiogenesis in Bladder Cancer Development
Paper: The Interplay between Oxidative Stress, Inflammation and Angiogenesis in Bladder Cancer Development. Paulina Wigner, et al. Int J Mol Sci. 2021 May;22(9):4483. PMC8123426, F2

Caption: Activation of IL-6 signalling pathway. IL-6 may activate AKT via increased JAK-dependent PI3K activity, causing increased cell survival and anti-apoptosis properties. To this end, firstly, IL-6 binds to the IL6R. Then, the complex binds to the membrane-bound gp130 dimer to form an IL-6 trans-signalling complex and activates (i) the JAK-dependent MAPK, (ii) the JAK-dependent PI3K or (iii) the JAK-dependent STAT3.
